EC 2.7.1.43: glucuronokinase (BRENDA)
Reaction: ATP + D-glucuronate = ADP + 1-phospho-alpha-D-glucuronate
Class: Transferases > Transferring phosphorus-containing groups > Phosphotransferases with an alcohol group as acceptor
Synonyms: At3g01640, AtGlcAK, AtGlcAK2, GKUP, GlcAK, GlcAK1, GlcAK2, glucuronokinase, glucuronokinase 1, glucuronokinase 2, glucuronokinase, glucurono-, glucuronokinase1, kinase, glucurono- (phosphorylating)
KEGG pathways: Amino sugar and nucleotide sugar metabolism; Ascorbate and aldarate metabolism; Pentose and glucuronate interconversions
MetaCyc pathways: UDP-alpha-D-glucuronate biosynthesis (from myo-inositol)

Protein in Arabidopsis thaliana: GLCAK1 (Q93ZC9), GLCAK2 (Q9LY82) (GLCAK1 (Q93ZC9): glucuronokinase 1; GLCAK2 (Q9LY82): glucuronokinase 2) [Pieslinger 2009b]; studied in [Muthana 2015, Geserick 2013]; GLCAK1 (Q93ZC9) [Ivanov Kavkova 2019]; GLCAK1 (Q93ZC9), GLCAK2 (Q9LY82) [Xiao 2017]
Natural substrates and products in Arabidopsis thaliana: ATP + D-glucuronate -> ADP + 1-phospho-alpha-D-glucuronate [Pieslinger 2009b, Muthana 2015, Geserick 2013, Ivanov Kavkova 2019, Xiao 2017]
Substrates and products in Arabidopsis thaliana: D-glucuronic acid + ATP -> D-glucuronic acid 1-phosphate + ADP (D-glucose, D-xylose, L-arabinose, D-galactose, D-galacturonic acid, UTP, CTP, GTP, UDP, or ADP are not utilized as substrates) [Pieslinger 2009b]; the enzyme is absolutely specific for D-glucuronate and ATP, no activity with D-glucose, D-xylose, L-arabinose, D-galactose, or D-galacturonic acid as acceptor substrate or with UTP, CTP, GTP, UDP, and ADP as donor substrates [Pieslinger 2009b]; ATP + D-galacturonate -> ADP + 1-phospho-alpha-D-galacturonate (product: 31% yield) [Muthana 2015]; ATP + D-mannuronate -> ADP + 1-phospho-alpha-D-mannuronate (product: 95% yield) [Muthana 2015]
Cofactors in Arabidopsis thaliana: ATP [Pieslinger 2009b]
Metals and ions in Arabidopsis thaliana: Co2+ (activates, can substitute for Mg2+) [Pieslinger 2009b]; Mg2+ (required) [Pieslinger 2009b, Ivanov Kavkova 2019, Xiao 2017]; Mg2+ (Mn2+, Co2+, Ca2+ are able to substitute for Mg2+ (94%-44% relative activity)) [Pieslinger 2009b]; Mn2+ (activates, can substitute for Mg2+) [Pieslinger 2009b]; slight activation by trivalent cations, no effect by monovalent cations [Pieslinger 2009b]
Inhibitors (-) in Arabidopsis thaliana: Tris-HCl (75% decrease of enzyme activity in Tris-HCl buffer, pH 7.5, compared with MOPS-KOH buffer, pH 7.5) [Pieslinger 2009b]
KM in Arabidopsis thaliana: allosteric enzyme, sigmoidal curve in kinetics with ATP [Pieslinger 2009b]; 0.555 mM for ATP (allosteric interaction (Hill coefficient: 1.54)) [Pieslinger 2009b]; 0.56 mM for ATP (pH 7.5, 30°C, recombinant enzyme) [Pieslinger 2009b]; 0.697 mM for D-glucuronic acid [Pieslinger 2009b]; 0.7 mM for D-glucuronate (pH 7.5, 30°C, recombinant enzyme) [Pieslinger 2009b]
kcat in Arabidopsis thaliana: 8.3 s-1 for D-glucuronic acid [Pieslinger 2009b]; 8.5 s-1 for ATP [Pieslinger 2009b]
Specific activity in Arabidopsis thaliana: 12.2 µmol/min/mg (substrate: D-glucuronic acid) [Pieslinger 2009b]; 12.6 µmol/min/mg (substrate: ATP) [Pieslinger 2009b]
Function in Arabidopsis thaliana: evolution (glucuronokinase is a member of the GHMP-kinase superfamily) [Pieslinger 2009b]; metabolism (the enzyme is involved in the the myo-inositol oxygenase pathway to nucleotide sugars, as part of the nucleotide sugar interconversion pathway, overview) [Pieslinger 2009b]; physiological function (nucleotide sugars are building blocks for carbohydrate polymers in plant cell walls, the main precursor for primary cell walls is UDP-glucuronic acid, which can be synthesized via two independent pathways. One starts with the ring cleavage of myo-inositol into glucuronic acid, which requires a glucuronokinase and a pyrophosphorylase for activation into UDP-glucuronate) [Pieslinger 2009b]; malfunction (GlcAK1 knockout mutant phenotype of T-DNA insertional mutants glcak1-1, glcak1-2, glcak1-3, and glcak1-4, overview) [Ivanov Kavkova 2019]; metabolism (one alternative pathway for ascorbic acid (AsA) synthesis, which is similar to the biosynthesis route in mammals, is controversially discussed for plants. Pathway overview for AsA biosynthesis in plants, overview. Here, myo-inositol is cleaved to glucuronic acid and then converted via L-gulonate to AsA. In contrast to animals, plants have an effective recycling pathway for glucuronic acid, being a competitor for the metabolic rate. Recycling involves a phosphorylation at C1 by the enzyme glucuronokinase) [Ivanov Kavkova 2019]; malfunction (there is reduced primary root elongation and lateral root formation in atglcak mutants under osmotic stress. The atglcak mutants display enhanced stomatal opening in response to abscisic acid (ABA), elevated water loss, and impaired drought tolerance. Under water stress, the accumulation of reducing and soluble sugars is reduced in atglcak mutants, and the metabolism of glucose and sucrose is affected by the synthetic pathway of UDP-GlcA. Furthermore, a reduced level of starch in atglcak mutants is observed under normal conditions) [Xiao 2017]; physiological function (isozyme glucuronokinase 1 gene, AtGlcAK, in Arabidopsis thaliana is involved in drought tolerance by modulating sugar metabolism) [Xiao 2017]; physiological function (isozyme glucuronokinase 1 gene, AtGlcAK, in Arabidopsis thaliana is involved in drought tolerance by modulating sugar metabolism and in abscisic acid-mediated stomata movement. AtGlcAK is implicated in carbohydrate metabolism and regulates the synthesis of glucose and sucrose which served as signaling molecules to regulate gene expressions, development and adaption to environmental stress factors) [Xiao 2017]
Source tissue in Arabidopsis thaliana: in Arabidopsis, the enzyme is expressed in all tissues with a preference for pollen. The expresseion level of glucuronokinase 1 is about 15fold higher than of glucuronokinase 2 [Pieslinger 2009b]; in Arabidopsis, the enzyme is expressed in all tissues with a preference for pollen. The expression level of glucuronokinase 1 is about 15fold higher than of glucuronokinase 2 [Pieslinger 2009b]; pollen [Pieslinger 2009b]; leaf [Ivanov Kavkova 2019]; seedling [Ivanov Kavkova 2019, Xiao 2017]; flower [Xiao 2017]; flower (AtGlcAK is highly expressed in flowers) [Xiao 2017]; the transcripts abundance of isozyme AtGALK2 is much less than that of isozyme AtGlcAK in all analyzed tissues. Except for the transcripts in seed, the expression abundance of AtGALK2 in the rest of detected tissues is always less than half the level of AtGlcAK [Xiao 2017]; root [Xiao 2017]; root (AtGlcAK is highly expressed in roots) [Xiao 2017]; rosette leaf [Xiao 2017]; seed [Xiao 2017]
Variants in Arabidopsis thaliana: generation of a frameshift mutations in the major expressed isoform glucuronokinase 1 to potentially redirect metabolites to ascorbic acid (AsA). But radiotracer experiments with 3H-myo-inositol reveal that the mutants in glucuronokinase 1 accumulate only glucuronic acid and incorporate less metabolite into cell wall polymers. AsA is not labelled, suggesting that Arabidopsis thaliana cannot efficiently use glucuronic acid for AsA biosynthesis. All four mutants in glucuronokinase as well as the wild type have the same level of AsA in leaves. Construction of CRISPR/Cas9 knockouts, mutants of GlcAK1 are generated using CRISPR/Cas9 technology including transformation by the Agrobacterium tumefaciens (strain GV3101) system, resulting in mutants glcak1-3 and glcak1-4. Analysis of T-DNA insertional mutants glcak1-1 and glcak1-2 [Ivanov Kavkova 2019]; identification of two T-DNA insertion homozygous mutants of AtGlcAK, atglcak-1 and atglcak-2. AtGlcAK mutants display hypersensitivity to abscisic acid (ABA) and reduced root development under water stress, rendering the plants more susceptible to drought stress. The atglcak mutants display shorter primary root and less lateral roots under osmotic stress. Loss-of-function of AtGlcAK Affects the expression of ABA-induced and sugar-metabolic genes. Phenotypes of atglcak-1 and atglcak-2, overview [Xiao 2017]
Subunits in Arabidopsis thaliana: x * 40000, about, sequence calculation [Pieslinger 2009b]
Molecular weight in Arabidopsis thaliana: 40000 Da (x * 40000, about, sequence calculation) [Pieslinger 2009b]
pH optimum in Arabidopsis thaliana: 7.5 [Pieslinger 2009b]
pH range in Arabidopsis thaliana: 4-9.5 (no activity at pH 4.0, maximum at pH 7.5, low activity above pH 8.0) [Pieslinger 2009b]; 5-9.5 [Pieslinger 2009b]
Temperature optimum in Arabidopsis thaliana: 35 °C [Pieslinger 2009b]
Temperature range in Arabidopsis thaliana: 10-60 °C [Pieslinger 2009b]; 10-60 °C (10% of maximal activity at 55°C) [Pieslinger 2009b]
pI in Arabidopsis thaliana: 5.4 (sequence calculation) [Pieslinger 2009b]
Stability in Arabidopsis thaliana: 75% decrease of enzyme activity in Tris-HCl buffer, pH 7.5, compared with MOPS-KOH buffer, pH 7.5 [Pieslinger 2009b]
Cloning in Arabidopsis thaliana: cloning from Arabidopsis thaliana using the peptide sequences of Lillium longiflorum enzyme, DNA and amino acid sequence determination and analysis [Pieslinger 2009b]; cloning from Arabidopsis thaliana using the peptide sequences of Lillium longiflorum enzyme, DNA and amino acid sequence determination and analysis, expression as His6-tagged protein in Escherichia coli strain XL-1 Blue [Pieslinger 2009b]; His-tag, expressed in Escherichis coli XL-1 [Pieslinger 2009b]; gene GlcAK, phylogenetic analysis, quantitative and semi-quantitative RT-PCR enzyme expression analysis [Xiao 2017]; gene GlcAK2, phylogenetic analysis [Xiao 2017]
Purification in Arabidopsis thaliana: recombinant His-tagged enzyme from Escherichiaa coli strain XL-1 Blue by nickel affinity chromatography [Pieslinger 2009b]; recombinant His6-tagged enzyme from Escherichia coli strain XL-1 Blue by nickel affinity chromatography [Pieslinger 2009b]
Names used in Arabidopsis thaliana: GlcAK [Pieslinger 2009b, Muthana 2015, Xiao 2017]; glucuronokinase [Pieslinger 2009b]; glucuronokinase 1 [Pieslinger 2009b, Xiao 2017]; glucuronokinase 2 [Pieslinger 2009b, Xiao 2017]; At3g01640 [Ivanov Kavkova 2019]; GlcAK1 [Ivanov Kavkova 2019]; glucuronokinase1 [Ivanov Kavkova 2019]; AtGlcAK [Xiao 2017]; AtGlcAK2 [Xiao 2017]; GlcAK2 [Xiao 2017]

Protein in Lilium longiflorum: studied in [Gillard 1978, Dickinson 1982, Leibowitz 1977, Pieslinger 2009a, Pieslinger 2009b]
Natural substrates and products in Lilium longiflorum: ATP + D-glucuronate -> ADP + 1-phospho-D-glucuronate [Gillard 1978, Dickinson 1982, Leibowitz 1977]; ATP + D-glucuronate -> ADP + 1-phospho-alpha-D-glucuronate [Pieslinger 2009b]
Substrates and products in Lilium longiflorum: dATP + D-glucuronate -> dADP + 1-phospho-D-glucuronate (3% of the activity with ATP) [Gillard 1978]; ITP + D-glucuronate -> IDP + 1-phospho-D-glucuronate (3% of the activity with ATP) [Gillard 1978]; less than 1% of the activity with ATP: GTP, CTP, UTP, TTP [Gillard 1978]; D-glucuronic acid + ATP -> D-glucuronic acid 1-phosphate + ADP [Pieslinger 2009a, Pieslinger 2009b]
Cofactors in Lilium longiflorum: ATP [Pieslinger 2009b]
Metals and ions in Lilium longiflorum: Mg2+ (required) [Pieslinger 2009b]
Inhibitors (-) in Lilium longiflorum: ADP (competitive to ATP) [Gillard 1978]; AMP (with ATP as substrate) [Gillard 1978]; beta-D-glucuronic acid 1-phosphate (50% inhibition at 1-3 mM) [Gillard 1978]; CDP (with ATP as substrate) [Gillard 1978]; dATP (with ATP as substrate) [Gillard 1978]; GDP (with ATP as substrate) [Gillard 1978]; GTP (with ATP as substrate) [Gillard 1978]; ITP (with ATP as substrate) [Gillard 1978]; TTP (with ATP as substrate) [Gillard 1978]; UDP (with ATP as substrate) [Gillard 1978]; beta-D-glucuronic acid 1-phosphate [Leibowitz 1977]; UDP-D-glucuronate [Leibowitz 1977]
Ki in Lilium longiflorum: 0.18 mM for beta-D-glucuronic acid 1-phosphate (pH 7.2, 30°C) [Leibowitz 1977]; 0.55 mM for UDP-D-glucuronate (pH 7.2, 30°C) [Leibowitz 1977]
KM in Lilium longiflorum: 0.5-0.6 mM for D-glucuronate (pH 7.2, 30°C) [Leibowitz 1977]; 1.9 mM for ATP (pH 7.2, 30°C) [Leibowitz 1977]; 0.62 mM for D-glucuronic acid [Pieslinger 2009b]; 1.9 mM for ATP [Pieslinger 2009b]
Specific activity in Lilium longiflorum: 0.46 µmol/min/mg (pH 7.2, 30°C) [Leibowitz 1977]; 17.9 µmol/min/mg (after about 688fold purification) [Pieslinger 2009b]; 17.9 µmol/min/mg (purified native enzyme, pH 7.5, 30°C) [Pieslinger 2009b]
Function in Lilium longiflorum: evolution (glucuronokinase is a member of the GHMP-kinase superfamily) [Pieslinger 2009b]; metabolism (the enzyme is involved in the the myo-inositol oxygenase pathway to nucleotide sugars, as part of the nucleotide sugar interconversion pathway, overview) [Pieslinger 2009b]; physiological function (nucleotide sugars are building blocks for carbohydrate polymers in plant cell walls, the main precursor for primary cell walls is UDP-glucuronic acid, which can be synthesized via two independent pathways. One starts with the ring cleavage of myo-inositol into glucuronic acid, which requires a glucuronokinase and a pyrophosphorylase for activation into UDP-glucuronate) [Pieslinger 2009b]
Source tissue in Lilium longiflorum: pollen [Gillard 1978, Dickinson 1982, Leibowitz 1977, Pieslinger 2009a, Pieslinger 2009b]; callus [Dickinson 1982]; seedling [Dickinson 1982]
Subunits in Lilium longiflorum: x * 40000 Da, SDS-PAGE [Pieslinger 2009b]; peptide sequencing from purified enzyme and mapping [Pieslinger 2009b]
Molecular weight in Lilium longiflorum: 40000 Da (x * 40000 Da, SDS-PAGE) [Pieslinger 2009b]
pH optimum in Lilium longiflorum: 7.5 (assay at) [Pieslinger 2009b]
Temperature optimum in Lilium longiflorum: 30 °C (assay at) [Gillard 1978, Leibowitz 1977, Pieslinger 2009b]
Purification in Lilium longiflorum: partial [Gillard 1978, Leibowitz 1977]; partial purification [Pieslinger 2009a]; native enzyme 688.5fold from pollen by ammonium sulfate fractionation, anion exchange chromatography, and gel filtration followed by ultrafiltration, affinity chromatography, and another step of anion exchange chromatography, and hydrophobic interaction chromatography [Pieslinger 2009b]
Application in Lilium longiflorum: diagnostics (nonradioactive activity measurement by high-performance liquid chromatography) [Pieslinger 2009a]
Names used in Lilium longiflorum: glucuronokinase [Pieslinger 2009a, Pieslinger 2009b]; GlcAK [Pieslinger 2009b]

Protein in Danio rerio: studied in [Gangl 2014]
Natural substrates and products in Danio rerio: ATP + D-glucuronate -> ADP + 1-phospho-alpha-D-glucuronate [Gangl 2014]
Substrates and products in Danio rerio: no activity with CTP, GTP, TTP, dATP, dCTP, dGTP and dTTP, D-glucose, D-xylose, L-arabinose, L-fucose, D-mannose, L-rhamnose, D-galactose, and D-galacturonate [Gangl 2014]
Metals and ions in Danio rerio: Co2+ (Co2+ is able to substitute nfor Mg2+) [Gangl 2014]; Mg2+ (required) [Gangl 2014]; Mn2+ (Mn2+ is able to substitute nfor Mg2+) [Gangl 2014]
KM in Danio rerio: 0.031 mM for D-glucuronate (at pH 7.5 and 35°C) [Gangl 2014]; 0.059 mM for ATP (at pH 7.5 and 35°C) [Gangl 2014]
Subunits in Danio rerio: x * 70000, SDS-PAGE [Gangl 2014]
Molecular weight in Danio rerio: 70000 Da (x * 70000, SDS-PAGE) [Gangl 2014]
pH optimum in Danio rerio: 7.5-8 (no activity is measured below pH 4.5, whereas the maximum is reached between pH 7.5 and 8 with a far lower activity above pH 8.5) [Gangl 2014]
Temperature optimum in Danio rerio: 35-40 °C (temperatures above 45°C lead to rapid inactivation of the enzyme) [Gangl 2014]
Cloning in Danio rerio: expressed in Escherichia coli BL21(DE3) cells and Nicotiana benthamiana leaves [Gangl 2014]
Purification in Danio rerio: Protino-Ni1000 column chromatography and Strep-Tactin Macro Prep resin column chromatography [Gangl 2014]
Names used in Danio rerio: GKUP (bifunctional enzyme glucuronokinase and putative uridyl pyrophosphorylase activities) [Gangl 2014]; glucuronokinase [Gangl 2014]

Protein in Vigna radiata var. radiata: studied in [Neufeld 1959, Dickinson 1982]
Natural substrates and products in Vigna radiata var. radiata: ATP + D-glucuronate -> ADP + 1-phospho-D-glucuronate [Neufeld 1959, Dickinson 1982]
Substrates and products in Vigna radiata var. radiata: ATP + D-glucuronate <=> ADP + 1-phospho-D-glucuronate [Neufeld 1959]; no substrate: UTP, GTP, CTP [Neufeld 1959]
Metals and ions in Vigna radiata var. radiata: Co2+ (can partially replace Mg2+ in activation) [Neufeld 1959]; Mg2+ (divalent cation required, Mg2+ most effective) [Neufeld 1959]; Mn2+ (can partially replace Mg2+ in activation) [Neufeld 1959]
Localisation in Vigna radiata var. radiata: particle-bound [Neufeld 1959]; soluble [Neufeld 1959]
Source tissue in Vigna radiata var. radiata: seedling [Neufeld 1959, Dickinson 1982]; callus [Dickinson 1982]; pollen [Dickinson 1982]
Temperature optimum in Vigna radiata var. radiata: 37 °C (assay at) [Neufeld 1959]

Protein in Glycine max / Nicotiana tabacum / Zea mays: studied in [Dickinson 1982]
Natural substrates and products in Glycine max / Nicotiana tabacum / Zea mays: ATP + D-glucuronate -> ADP + 1-phospho-D-glucuronate [Dickinson 1982]
Source tissue in Glycine max / Nicotiana tabacum / Zea mays: callus [Dickinson 1982]; pollen [Dickinson 1982]; seedling [Dickinson 1982]

Protein in Arabidopsis thaliana Col-0: GLCAK1 (Q93ZC9) [Ivanov Kavkova 2019]; GLCAK1 (Q93ZC9), GLCAK2 (Q9LY82) [Xiao 2017]
Natural substrates and products in Arabidopsis thaliana Col-0: ATP + D-glucuronate -> ADP + 1-phospho-alpha-D-glucuronate [Ivanov Kavkova 2019, Xiao 2017]

References:
[Neufeld 1959] Neufeld, E.F.; Feingold, D.S.; Hassid, W.Z. Enzymic phosphorylation of D-glucuronic acid by extracts from seedlings of Phaseolus aureus (1959), Arch. Biochem. Biophys., 83, 96-100.
[Gillard 1978] Gillard, D.F.; Dickinson, D.B. Inhibition of glucuronokinase by substrate analogs (1978), Plant Physiol., 62, 706-709.
[Dickinson 1982] Dickinson, D.B. Occurence of glucuronokinase in various plant tissues and comparison of enzyme activity of seedlings and green plants (1982), Phytochemistry, 21, 843-844.
[Leibowitz 1977] Leibowitz, M.D.; Dickinson, D.B.; Loewus, F.A.; Loewus, M. Partial purification and study of pollen glucuronokinase (1977), Arch. Biochem. Biophys., 179, 559-564.
[Pieslinger 2009a] Pieslinger, A.M.; Hoepflinger, M.C.; Tenhaken, R. Nonradioactive enzyme measurement by high-performance liquid chromatography of partially purified sugar-1-kinase (glucuronokinase) from pollen of Lilium longiflorum (2009), Anal. Biochem., 388, 254-259.
[Pieslinger 2009b] Pieslinger, A.M.; Hoepflinger, M.C.; Tenhaken, R. Cloning of glucuronokinase from Arabidopsis thaliana, the last missing enzyme of the MIOX pathway to nucleotide sugars (2009), J. Biol. Chem., 285, 2902-2910.
[Muthana 2015] Muthana, M.M.; Qu, J.; Xue, M.; Klyuchnik, T.; Siu, A.; Li, Y.; Zhang, L.; Yu, H.; Li, L.; Wang, P.G.; Chen, X. Improved one-pot multienzyme (OPME) systems for synthesizing UDP-uronic acids and glucuronides (2015), Chem. Commun. (Camb.), 51, 4595-4598.
[Geserick 2013] Geserick, C.; Tenhaken, R. UDP-sugar pyrophosphorylase controls the activity of proceeding sugar-1-kinases enzymes (2013), Plant Signal. Behav., 8, e25478.
[Gangl 2014] Gangl, R.; Behmueller, R.; Tenhaken, R. Molecular cloning of a novel glucuronokinase/putative pyrophosphorylase from zebrafish acting in an UDP-glucuronic acid salvage pathway (2014), PLoS ONE, 9, e89690.
[Ivanov Kavkova 2019] Ivanov Kavkova, E.; Bloechl, C.; Tenhaken, R. The Myo-inositol pathway does not contribute to ascorbic acid synthesis (2019), Plant Biol., 21 Suppl 1, 95-102 .
[Xiao 2017] Xiao, W.; Hu, S.; Zhou, X.; Yao, R.; Luo, J.; Yuan, C.; Chang, H.; Zhang, C.; Huang, J.; Li, J.; Liu, S.; Li, M.; Guo, X. A glucuronokinase gene in Arabidopsis, AtGlcAK, is involved in drought tolerance by modulating sugar metabolism (2017), Plant Mol. Biol. Rep., 35, 298-311 .